Organism: Yersinia pseudotuberculosis serotype IB (strain PB1/+)

Member: Glycogen synthase, gene glgA (YPTS_3981), UniProt B2K6F8, EC 2.4.1.21
  [(1->4)-alpha-D-glucosyl](n) + ADP-alpha-D-glucose = [(1->4)-alpha-D-glucosyl](n+1) + ADP + H(+) [RHEA:18189]
  Evidence for the pathway: by sequence model
Member: Glucose-1-phosphate adenylyltransferase, gene glgC (YPTS_3982), UniProt B2K6F9, EC 2.7.7.27
  alpha-D-glucose 1-phosphate + ATP + H(+) = ADP-alpha-D-glucose + diphosphate [RHEA:12120]
  Function: Involved in the biosynthesis of ADP-glucose, a building block required for the elongation reactions to produce glycogen. Catalyzes the reaction between ATP and alpha-D-glucose 1-phosphate (G1P) to produce pyrophosphate and ADP-Glc.
  Evidence for the pathway: by sequence model

Pathway: glycogen biosynthesis (glycan biosynthesis) in Yersinia pseudotuberculosis serotype IB (strain PB1/+).
